RNA polymerase

Organism: Bacillus subtilis 168
Source: SubtiWiki functional category

Parent categories: Information processing > RNA synthesis and degradation > Transcription

Genes and their functions:
- rpoA (BSU_01430): transcription
   product: RNA polymerase alpha subunit
   EC: 2.7.7.6
   reaction: ribonucleoside 5'-triphosphate + RNA(n) => diphosphate + RNA(n+1)(according to UniProt)
   essential: yes
- rpoB (BSU_01070): transcription
   product: RNA polymerase beta subunit
   EC: 2.7.7.6
   reaction: Nucleoside triphosphate + RNA(n) => diphosphate + RNA(n + 1) (according to UniProt)
   modification: phosphorylated on (Arg-312 OR Arg-313), Arg-539, (Arg-693 OR Arg-694), Arg-827, and Arg-1106 [PMID 22517742]
   localization: cytoplasm
   essential: yes
- rpoC (BSU_01080): transcription
   product: RNA polymerase beta' subunit
   EC: 2.7.7.6
   reaction: Nucleoside triphosphate + RNA(n) => diphosphate + RNA(n + 1) (according to UniProt)
   modification: phosphorylated on Arg-335 and Arg-803 [PMID 22517742]
   localization: colocalizes with the nucleoid [PMID 25092033]
   essential: yes
- rpoE (BSU_37160): transcription
   product: RNA polymerase delta subunit
   EC: 2.7.7.6
   reaction: binds to DNA immediately upstream of the promoter element at A-rich sequences on the abrB and rrnB1 promoters and facilitates open complex formation [PMID 26546673]; represses expression of spo0B [PMID 27679485]
   localization: closely associated with RNA polymerase involved in transcribing both mRNA and rRNA operons [PMID 20724389]
- rpoY (BSU_14540): control of RNA polymerase activity
   product: epsilon subunit of RNA polymerase
   localization: colocalizes with the nucleoid [PMID 25092033]
- yloH (BSU_15690): unknown
   product: omega subunit of RNA polymerase
   EC: 2.7.7.6
   reaction: ribonucleoside 5'-triphosphate + RNA(n) => diphosphate + RNA(n+1) (according to UniProt)
   localization: closely associated with RNA polymerase involved in transcribing both mRNA and rRNA operons [PMID 20724389]
